Organism: Homo sapiens
Source: CollecTRI
Content: signed transcription factor to target gene interactions collected from curated and text-mined resources

Activated targets (5):
- ITGA3 (integrin subunit alpha 3): GEREDB; PMID 10495851
- ITGA5 (integrin subunit alpha 5): DoRothEA-A, ExTRI, GEREDB, SIGNOR, TRRUST; PMID 14610084
- ITGB3 (integrin subunit beta 3): GEREDB, GOA, TRRUST; PMID 11850808, 14610084, 17187229
- MMP2 (matrix metallopeptidase 2): GEREDB; PMID 11477555
- PLAU (plasminogen activator, urokinase): ExTRI, GEREDB, TRRUST; PMID 10495851, 10648567, 11477555, 14610084

Targets with no sign in the literature, counted as activated by default (5):
- ITGAV (integrin subunit alpha V): TRRUST; PMID 14610084
- ITGB1 (integrin subunit beta 1): TRRUST; PMID 14610084
- GABRB3 (gamma-aminobutyric acid type A receptor subunit beta3): ExTRI; PMID 16328158
- WNT1 (Wnt family member 1): ExTRI; PMID 21929743
- TTF1 (transcription termination factor 1): ExTRI; PMID 7913891

Transcription factor: HOXD3 (homeobox D3)
